MNXR174204: nucleoside diphosphohexose pyrophosphorylase

Reaction: diphosphate + NDP-hexose = Nucleoside-Triphosphates + alpha-D-hexose 1-phosphate
Mass and charge balanced.
Compounds:
- diphosphate (MNXM11; chebi:33019), HO7P2, charge -3, SMILES [H]OP(=O)([O-])OP(=O)([O-])[O-]
- NDP-hexose (MNXM741484; seedM:cpd01125), C11H18O14P2*2, charge -2, SMILES [*][C@@H]1[C@H](O)[C@@H](COP(=O)([O-])OP(=O)([O-])OC2OC(CO)C(O)C(O)C2O)O[C@H]1[*]
- Nucleoside-Triphosphates (MNXM588204; seedM:cpd27687), C5H8O12P3*2, charge -3, SMILES [*][C@@H]1[C@H](O)[C@@H](COP(=O)([O-])OP(=O)([O-])OP(=O)([O-])O)O[C@H]1[*]
- alpha-D-hexose 1-phosphate (MNXM733627; chebi:57734), C6H11O9P, charge -2, SMILES O=P([O-])([O-])O[C@H]1O[C@H](CO)C(O)C(O)C1O
EC numbers: 2.7.7.28 (nucleoside-triphosphate-aldose-1-phosphate nucleotidyltransferase)

The same reaction in each source database:
- ModelSEED rxn17706 (nucleoside diphosphohexose pyrophosphorylase; 2.7.7.28-RXN.c; GDP hexose pyrophosphorylase; GTP:alpha-D-hexose-1-phosphate guanylyltransferase; NDP hexose pyrophosphorylase; NTP:alpha-D-aldose-1-phosphate nucleotidyltransferase; NTP:hexose-1-phosphate nucleotidyltransferase; guanosine diphosphohexose pyrophosphorylase; hexose 1-phosphate nucleotidyltransferase; hexose nucleotidylating enzyme; hexose-1-phosphate guanylyltransferase; nucleoside-triphosphate-aldose-1-phosphate nucleotidyltransferase; nucleoside-triphosphate-hexose-1-phosphate nucleotidyltransferase): Alpha-D-aldose-1-phosphates + Nucleoside-Triphosphates = PPi + NDP-hexose
